Reaction: H2O + Tetradecanoyl-[acp] <-> Holo-[acyl-carrier protein] + Myristic acid (SABIO-RK)

Homo sapiens: palmitoyl-CoA hydrolase (EC 3.1.2.2), THEM4 (Q5T1C6). Source: The Akt C-terminal modulator protein is an acyl-CoA thioesterase of the Hotdog-Fold family (PMID 19453107).
  H2O + Tetradecanoyl-[acp] => Myristic acid + Holo-[acyl-carrier protein]
  values for mutant delta39 C-terminal His6-tag, pH 7.5, 37.0 °C: Km(Tetradecanoyl-[acp]) 1.2e-05 M, kcat(Tetradecanoyl-[acp]) 0.06 s^-1, kcat/Km(Tetradecanoyl-[acp]) 5000 M^-1 s^-1
Umbellularia californica: dodecanoyl-[acyl-carrier-protein] hydrolase (EC 3.1.2.21).
  Tetradecanoyl-[acp] + H2O => Holo-[acyl-carrier protein] + Myristic acid; rate law Competitive inhibition; recombinant; pH 8, 30 °C; Ki(Dodecanoyl-[acyl-carrier protein]) 1.02e-05 ± 1.2e-06 M, Km(Tetradecanoyl-[acp]) 6.4e-06 ± 1.9e-06 M
Umbellularia californica: dodecanoyl-[acyl-carrier-protein] hydrolase (EC 3.1.2.21), FATB1 (Q41635). Source: Modification of the substrate specificity of an acyl-acyl carrier protein thioesterase by protein engineering (PMID 7479856).
  Tetradecanoyl-[acp] + H2O => Holo-[acyl-carrier protein] + Myristic acid; recombinant; pH 8, 30 °C; Km(Tetradecanoyl-[acp]) 6.4e-06 ± 1.9e-06 M
  Tetradecanoyl-[acp] + H2O => Myristic acid + Holo-[acyl-carrier protein]